Chaperonin CPN60-like 1, mitochondrial (At2g33210, UniProt Q8L7B5)

Organism: Arabidopsis thaliana

Reactions catalysed
2-Deoxycastasterone => Castasterone
6-Deoxotyphasterol => 6-Deoxocastasterone

Function
Implicated in mitochondrial protein import and macromolecular assembly. May facilitate the correct folding of imported proteins. May also prevent misfolding and promote the refolding and proper assembly of unfolded polypeptides generated under stress conditions in the mitochondrial matrix (By similarity).